Organism: Entamoeba histolytica (strain ATCC 30459 / HM-1:IMSS / ABRM)

Sub-pathway: L-ornithine and urea from L-arginine
Step 1 of 1: Arginase, gene ARG, UniProt C4LSS0, EC 3.5.3.1
  L-arginine + H2O = urea + L-ornithine [RHEA:20569] PMID:15053781, PMID:29691540, PMID:31199070
  Cofactors: Mn(2+)
  Regulation: Substitution of the loosely bound surface exposed Mn(2+) with Mg(2+), Zn(2+), Ni(2+) or Co(2+) results in similar catalytic activity, substitution with Cd(2+) and Cu(2+) reduces catalytic activity and substitution with Hg(2+) and Ca(2+) inhibits the enzyme (PubMed:29691540). Inhibited by L-norvaline (PubMed:15053781, PubMed:29691540).
  Function: Catalyzes the hydrolysis of L-arginine into urea and L-ornithine, which is a precursor for polyamine biosynthesis (PubMed:15053781, PubMed:29691540, PubMed:31199070). By depleting host L-arginine, a substrate for nitric oxide synthase (NOS), prevents the production of nitric oxide (NO) by host activated macrophages, and thus allows the parasite to evade host immune response (PubMed:15053781).
  Evidence for the pathway: curator inference (PMID:15053781)

Pathway: urea cycle (nitrogen metabolism) in Entamoeba histolytica (strain ATCC 30459 / HM-1:IMSS / ABRM).
